gregatin A biosynthetic gene cluster (FunBGCs FBGC00022)

Organism: Penicillium sp. sh18
Core enzymes: HR-PKS

Genes, in cluster order
- grgA (BCA42568.1; 2473 aa, -): polyketide synthase GrgA
- grgB (BCA42569.1; 351 aa, +): trans-acting enoylreductase GrgB
- grgC (BCA42570.1; 404 aa, +): transcription factor GrgC
- grgD (BCA42571.1; 285 aa, -): methyltransferase GrgD
- grgE (BCA42572.1; 564 aa, +): major facilitator superfamily transporter GrgE
- grgF (BCA42573.1; 294 aa, +): alpha/beta hydrolase fold protein GrgF
- grgG (BCA42574.1; 558 aa, -): cytochrome P450 monooxygenase GrgG

References: PMID 32275405, doi:10.1021/jacs.0c02337